TBF1 (SGD:S000006049)
GO-CAM causal activity model. Organism: Saccharomyces cerevisiae S288C.

Annotated activities:
- TBF1 has DNA-binding transcription factor activity, RNA polymerase II-specific [direct assay: PMID 20513435]
- TBF1 has RNA polymerase II cis-regulatory region sequence-specific DNA binding [direct assay: PMID 20513435]
- TBF1 has chromatin insulator sequence binding [direct assay: PMID 11258704]
- TBF1 acts in telomere maintenance via telomere lengthening [direct assay: PMID 17917674]
- TBF1 acts in negative regulation of telomere maintenance via telomerase [genetic interaction: PMID 16467854]
- TBF1 acts in snoRNA transcription by RNA polymerase II [direct assay: PMID 20513435]
- TBF1 has telomeric repeat DNA binding [direct assay: PMID 20513435]
Other statements:
- TBF1 (located in chromosome, telomeric region) [direct assay: PMID 20513435]
- TBF1 (located in nucleus) [high throughput direct assay: PMID 11914276]